Mycophenolic Acid
Bos taurus, Comparative Toxicogenomics Database, MeSH D009173

Mycophenolic Acid results in decreased expression of mRNA:
- IL10, IL12A (PMID 26394380)

Mycophenolic Acid results in increased expression of mRNA:
- IL1A (PMID 26394380)

Effects on cell and tissue processes:
- Mycophenolic Acid results in decreased positive regulation of cell population proliferation, in Macrophages, Cell Line (PMID 26394380)
